4-hydroxy-2',3',4'-5'-tetrachlorobiphenyl
Rattus norvegicus, Comparative Toxicogenomics Database, MeSH C427824

4-hydroxy-2',3',4'-5'-tetrachlorobiphenyl binds to protein:
- Afp (PMID 23013281)
